Caption: (a) The structure of glycogen, (b) biosynthetic pathway, and (c) regulatory pathway for glycogen accumulation in bacterial systems. Used with permission from Cifuente et al. []. © 2021 The Author(s). Published by Elsevier B.V.
Paper: Biomedical Applications of Bacteria-Derived Polymers. Jonathan David Hinchliffe, et al. Polymers (Basel). 2021 Apr;13(7):1081. PMC8036740, Figure 2
Pathway figure: The structure of glycogen, (b) biosynthetic pathway, and (c) regulatory pathway for glycogen accumulation in bacterial systems
